Lysine degradation in Clostridioides difficile 630
Subsystem of Larocque2014 - Clostridium metabolic network reconstruction (BioModels MODEL1407050000), a genome-scale metabolic model of Clostridioides difficile 630. It holds 6 reactions.

1. L-lysine 2,3-aminomutase, EC 5.4.3.2
   L-lysine -> (3S)-3,6-diaminohexanoate  (cytosol)

2. (3S)-3,6-diaminohexanoate 5,6-aminomutase, EC 5.4.3.3
   (3S)-3,6-diaminohexanoate -> (3S,5S)-3,5-diaminohexanoate  (cytosol)

3. (3S,5S)-3,5-diaminohexanoate:NAD+ oxidoreductase, EC 1.4.1.11
   H2O + NAD+ + (3S,5S)-3,5-diaminohexanoate -> NADH + H+ + ammonia + (S)-5-amino-3-oxohexanoate  (cytosol)

4. 3-keto-5-aminohexanoate cleavage
   acetyl-CoA + (S)-5-amino-3-oxohexanoate -> acetoacetate + L-3-aminobutyryl-CoA  (cytosol)

5. L-3-aminobutyryl-CoA amminoa-lyase, EC 4.3.1.14
   L-3-aminobutyryl-CoA -> ammonia + crotonyl-CoA  (cytosol)

6. butyrate-acetoacetate CoA-transferase, EC 2.8.3.9
   acetoacetate + butanoyl-CoA <-> 2-butanoate + acetoacetyl-CoA  (cytosol)